SEED subsystem: Rhamnose containing glycans

Functional roles, each with the reactions it catalyses.

UDP-glucose 4-epimerase (EC 5.1.3.2)
  rxn00214: UDP-glucose <=> UDP-galactose
  rxn00295: UDP-N-acetylglucosamine <=> UDP-N-acetyl-D-galactosamine
Glycerol-3-phosphate cytidylyltransferase (EC 2.7.7.39)
  rxn00621: CTP + H+ + Glycerol-3-phosphate <=> PPi + CDPglycerol
Glucose-1-phosphate thymidylyltransferase (EC 2.7.7.24)
  rxn01675: H+ + Glucose-1-phosphate + TTP <=> PPi + dTDPglucose
dTDP-glucose 4,6-dehydratase (EC 4.2.1.46)
  rxn01997: dTDPglucose => H2O + dTDP-4-oxo-6-deoxy-D-glucose
dTDP-4-dehydrorhamnose 3,5-epimerase (EC 5.1.3.13)
  rxn02000: dTDP-4-oxo-6-deoxy-D-glucose <=> dTDP-4-oxo-L-rhamnose
dTDP-4-dehydrorhamnose reductase (EC 1.1.1.133)
  rxn02003: NADP + dTDP-rhamnose <=> NADPH + H+ + dTDP-4-oxo-L-rhamnose
Teichoic acid export ATP-binding protein TagH (EC 3.6.3.40)
  rxn10194: Prenol-45n teichoic acid + Peptidoglycan polymer (n-1 subunits) <=> H+ + Undecaprenylphosphate + glycerol teichoic acid (n=45), linked, unsubstituted
  rxn10195: Prenol-45n teichoic acid-glucose substituted + Peptidoglycan polymer (n-1 subunits) <=> H+ + Undecaprenylphosphate + glycerol teichoic acid (n=45), linked, glucose substituted
  rxn10196: Prenol-45n teichoic acid-alanine substituted + Peptidoglycan polymer (n-1 subunits) <=> H+ + Undecaprenylphosphate + glycerol teichoic acid (n=45), linked, D-ala substituted
Teichoic acid translocation permease protein TagG
  rxn10194: Prenol-45n teichoic acid + Peptidoglycan polymer (n-1 subunits) <=> H+ + Undecaprenylphosphate + glycerol teichoic acid (n=45), linked, unsubstituted
  rxn10195: Prenol-45n teichoic acid-glucose substituted + Peptidoglycan polymer (n-1 subunits) <=> H+ + Undecaprenylphosphate + glycerol teichoic acid (n=45), linked, glucose substituted
  rxn10196: Prenol-45n teichoic acid-alanine substituted + Peptidoglycan polymer (n-1 subunits) <=> H+ + Undecaprenylphosphate + glycerol teichoic acid (n=45), linked, D-ala substituted

Class: Cell Wall and Capsule > Capsular and extracellular polysacchrides